Cross-talk between lipid homeostasis and endoplasmic reticulum stress in neurodegeneration: insights for HIV-1 associated neurocognitive disorders (HAND)
Cross-talk between lipid homeostasis and endoplasmic reticulum stress in neurodegeneration: insights for HIV-1 associated neurocognitive disorders (HAND). Bahareh Torkzaban, et al. Neurochem Int. ;141:104880-104880. PMC8208232, F1

Summary of the bidirectional relationship between lipid metabolism disturbance and ER stress. The schematic shows the accumulation of the most abundant lipid species in the CNS induces ER-stress and ultimately UPR activation. The UPR signaling pathway initiates through three arms of UPR: ATF6, IRE1 α and PERK. The downstream mediators of these transmembrane receptors can dysregulate transcription of genes involved in lipid biosynthesis. ATF6 response to both protein and lipid accumulation, important for activation of fatty acid oxidation pathway and as a transcription factor induce ER stress regulatory genes. Activation of PERK and phosphorylation of eIF2α under lipid species accumulation-induced ER stress enhances CHOP expression which may lead to apoptosis and cell death. The UPR arm IRE-1α activation which has been reported mostly under protein aggregation can enhance lipogenic gene expression. The suggested model of crosstalk between UPR signaling pathway and lipogenesis and reciprocally between lipid accumulation and UPR induction causes neuronal dysfunctionality and CNS inflammation (Created with BioRender.com).

Automatic matches of the figure's words to Homo sapiens gene names (unchecked): ATF6, EIF2A, PC, TG
Automatic matches of the figure's words to Mus musculus gene names (unchecked): Atf6, Eif2a, pc, Tg
